Compound: 4-Oxoglutaramate
KEGG compound C05572
Also called: 4-Ketoglutaramate

[Properties]
- Formula: C5H7NO4
- Exact mass: 145.0375
- Mol weight: 145.11

[Reactions]
- 2-Oxoglutarate + Ammonia <=> 4-Oxoglutaramate + H2O (R00270)
- 4-Imidazolone-5-propanoate + H2O <=> 4-Oxoglutaramate + Formate + Ammonia (R04283)

[Pathways]
- Histidine metabolism (map00340)

[Cross-references]
- PubChem: 7898
- NIKKAJI: J2.363.539I
